Orexin receptor type 1 (gene HCRTR1, UniProt O43613, HMDBP14442); also called Ox-1-R, Ox1-R, Ox1R, Hypocretin receptor type 1

Organism: Homo sapiens
Specific function: Moderately selective excitatory receptor for orexin-A and, with a lower affinity, for orexin-B neuropeptide (PubMed:9491897, PubMed:26950369). Triggers an increase in cytoplasmic Ca(2+) levels in response to orexin-A binding (PubMed:9491897, PubMed:26950369).
Domains: 7tm_1 (PF00001)

Associated metabolites
Suvorexant

Pathways
Neuroactive ligand-receptor interaction (map04080)

Gene Ontology
Biological process: G-protein coupled receptor signaling pathway; neuropeptide signaling pathway; feeding behavior; positive regulation of ERK1 and ERK2 cascade; cytosolic calcium ion homeostasis; synaptic transmission
Cellular component: synapse; plasma membrane; integral to plasma membrane
Molecular function: G protein-coupled receptor activity; orexin receptor activity; peptide hormone binding

References
PMID 14702039, PMID 15489334, PMID 16710414, PMID 9491897, PMID 11340621, PMID 11283317, PMID 10973318, PMID 11723285, PMID 26950369